# MYCBP2
Organism: Homo sapiens
Identifier: O75592
Protein name: E3 ubiquitin-protein ligase MYCBP2

Regulation collected from pathway and interaction resources:
UBE2D3 (Ubiquitin-conjugating enzyme E2 D3) acts on MYCBP2 [ACSN, HINT, InnateDB; PMID 12820959, 15340381, 15668399, 18308511, 18997815, 29643511, 32747811]
UBE2L3 (Ubiquitin-conjugating enzyme E2 L3) acts on MYCBP2 [ACSN, HINT, InnateDB; PMID 12820959, 15340381, 15668399, 18308511, 18997815, 29643511]
UBE2C (Ubiquitin-conjugating enzyme E2 C) acts on MYCBP2 [ACSN, Wang; PMID 12820959, 15340381, 15668399, 18308511, 18997815]
UBE2D1 (Ubiquitin-conjugating enzyme E2 D1) acts on MYCBP2 [ACSN, InnateDB; PMID 12820959, 15340381, 15668399, 18308511, 18997815]
UBE2S (Ubiquitin-conjugating enzyme E2 S) acts on MYCBP2 [ACSN, Wang; PMID 12820959, 15340381, 15668399, 18308511, 18997815]
BIRC6+RPS27A complex activates MYCBP2 [SIGNOR; PMID 34199813]
BIRC6+UBA52 complex activates MYCBP2 [SIGNOR; PMID 34199813]
BIRC6+UBB complex activates MYCBP2 [SIGNOR; PMID 34199813]
BIRC6+UBC complex activates MYCBP2 [SIGNOR; PMID 34199813]
RANGAP1 (Ran GTPase-activating protein 1) inhibits MYCBP2 [SIGNOR; PMID 26304119]
RPS27A+UBE2A complex activates MYCBP2 [SIGNOR; PMID 34199813]
RPS27A+UBE2B complex activates MYCBP2 [SIGNOR; PMID 34199813]
RPS27A+UBE2C complex activates MYCBP2 [SIGNOR; PMID 34199813]
RPS27A+UBE2D1 complex activates MYCBP2 [SIGNOR; PMID 34199813]
RPS27A+UBE2D2 complex activates MYCBP2 [SIGNOR; PMID 34199813]
RPS27A+UBE2D3 complex activates MYCBP2 [SIGNOR; PMID 34199813]
RPS27A+UBE2D4 complex activates MYCBP2 [SIGNOR; PMID 34199813]
RPS27A+UBE2E1 complex activates MYCBP2 [SIGNOR; PMID 34199813]
RPS27A+UBE2E2 complex activates MYCBP2 [SIGNOR; PMID 34199813]
RPS27A+UBE2E3 complex activates MYCBP2 [SIGNOR; PMID 34199813]
RPS27A+UBE2G1 complex activates MYCBP2 [SIGNOR; PMID 34199813]
RPS27A+UBE2G2 complex activates MYCBP2 [SIGNOR; PMID 34199813]
RPS27A+UBE2H complex activates MYCBP2 [SIGNOR; PMID 34199813]
RPS27A+UBE2I complex activates MYCBP2 [SIGNOR; PMID 34199813]
RPS27A+UBE2J1 complex activates MYCBP2 [SIGNOR; PMID 34199813]
RPS27A+UBE2J2 complex activates MYCBP2 [SIGNOR; PMID 34199813]
RPS27A+UBE2K complex activates MYCBP2 [SIGNOR; PMID 34199813]
RPS27A+UBE2L3 complex activates MYCBP2 [SIGNOR; PMID 34199813]
RPS27A+UBE2L5 complex activates MYCBP2 [SIGNOR; PMID 34199813]
RPS27A+UBE2L6 complex activates MYCBP2 [SIGNOR; PMID 34199813]
RPS27A+UBE2M complex activates MYCBP2 [SIGNOR; PMID 34199813]
RPS27A+UBE2N complex activates MYCBP2 [SIGNOR; PMID 34199813]
RPS27A+UBE2NL complex activates MYCBP2 [SIGNOR; PMID 34199813]
RPS27A+UBE2Q1 complex activates MYCBP2 [SIGNOR; PMID 34199813]
RPS27A+UBE2Q2 complex activates MYCBP2 [SIGNOR; PMID 34199813]
RPS27A+UBE2R2 complex activates MYCBP2 [SIGNOR; PMID 34199813]
RPS27A+UBE2S complex activates MYCBP2 [SIGNOR; PMID 34199813]
RPS27A+UBE2T complex activates MYCBP2 [SIGNOR; PMID 34199813]
RPS27A+UBE2U complex activates MYCBP2 [SIGNOR; PMID 34199813]
RPS27A+UBE2V1 complex activates MYCBP2 [SIGNOR; PMID 34199813]
RPS27A+UBE2V2 complex activates MYCBP2 [SIGNOR; PMID 34199813]
RPS27A+UBE2W complex activates MYCBP2 [SIGNOR; PMID 34199813]
RPS27A+UBE2Z complex activates MYCBP2 [SIGNOR; PMID 34199813]
UBA52+UBE2A complex activates MYCBP2 [SIGNOR; PMID 34199813]
UBA52+UBE2B complex activates MYCBP2 [SIGNOR; PMID 34199813]
UBA52+UBE2C complex activates MYCBP2 [SIGNOR; PMID 34199813]
UBA52+UBE2D1 complex activates MYCBP2 [SIGNOR; PMID 34199813]
UBA52+UBE2D2 complex activates MYCBP2 [SIGNOR; PMID 34199813]
UBA52+UBE2D3 complex activates MYCBP2 [SIGNOR; PMID 34199813]
UBA52+UBE2D4 complex activates MYCBP2 [SIGNOR; PMID 34199813]
UBA52+UBE2E1 complex activates MYCBP2 [SIGNOR; PMID 34199813]
UBA52+UBE2E2 complex activates MYCBP2 [SIGNOR; PMID 34199813]
UBA52+UBE2E3 complex activates MYCBP2 [SIGNOR; PMID 34199813]
UBA52+UBE2G1 complex activates MYCBP2 [SIGNOR; PMID 34199813]
UBA52+UBE2G2 complex activates MYCBP2 [SIGNOR; PMID 34199813]
UBA52+UBE2H complex activates MYCBP2 [SIGNOR; PMID 34199813]
UBA52+UBE2I complex activates MYCBP2 [SIGNOR; PMID 34199813]
UBA52+UBE2J1 complex activates MYCBP2 [SIGNOR; PMID 34199813]
UBA52+UBE2J2 complex activates MYCBP2 [SIGNOR; PMID 34199813]
UBA52+UBE2K complex activates MYCBP2 [SIGNOR; PMID 34199813]
UBA52+UBE2L3 complex activates MYCBP2 [SIGNOR; PMID 34199813]
UBA52+UBE2L5 complex activates MYCBP2 [SIGNOR; PMID 34199813]
UBA52+UBE2L6 complex activates MYCBP2 [SIGNOR; PMID 34199813]
UBA52+UBE2M complex activates MYCBP2 [SIGNOR; PMID 34199813]
UBA52+UBE2N complex activates MYCBP2 [SIGNOR; PMID 34199813]
UBA52+UBE2NL complex activates MYCBP2 [SIGNOR; PMID 34199813]
UBA52+UBE2Q1 complex activates MYCBP2 [SIGNOR; PMID 34199813]
UBA52+UBE2Q2 complex activates MYCBP2 [SIGNOR; PMID 34199813]
UBA52+UBE2R2 complex activates MYCBP2 [SIGNOR; PMID 34199813]
UBA52+UBE2S complex activates MYCBP2 [SIGNOR; PMID 34199813]
UBA52+UBE2T complex activates MYCBP2 [SIGNOR; PMID 34199813]
UBA52+UBE2U complex activates MYCBP2 [SIGNOR; PMID 34199813]
UBA52+UBE2V1 complex activates MYCBP2 [SIGNOR; PMID 34199813]
UBA52+UBE2V2 complex activates MYCBP2 [SIGNOR; PMID 34199813]
UBA52+UBE2W complex activates MYCBP2 [SIGNOR; PMID 34199813]
UBA52+UBE2Z complex activates MYCBP2 [SIGNOR; PMID 34199813]
UBB+UBE2A complex activates MYCBP2 [SIGNOR; PMID 34199813]
UBB+UBE2B complex activates MYCBP2 [SIGNOR; PMID 34199813]
UBB+UBE2C complex activates MYCBP2 [SIGNOR; PMID 34199813]
UBB+UBE2D1 complex activates MYCBP2 [SIGNOR; PMID 34199813]
UBB+UBE2D2 complex activates MYCBP2 [SIGNOR; PMID 34199813]
UBB+UBE2D3 complex activates MYCBP2 [SIGNOR; PMID 34199813]
UBB+UBE2D4 complex activates MYCBP2 [SIGNOR; PMID 34199813]
UBB+UBE2E1 complex activates MYCBP2 [SIGNOR; PMID 34199813]
UBB+UBE2E2 complex activates MYCBP2 [SIGNOR; PMID 34199813]
UBB+UBE2E3 complex activates MYCBP2 [SIGNOR; PMID 34199813]
UBB+UBE2G1 complex activates MYCBP2 [SIGNOR; PMID 34199813]
UBB+UBE2G2 complex activates MYCBP2 [SIGNOR; PMID 34199813]
UBB+UBE2H complex activates MYCBP2 [SIGNOR; PMID 34199813]
UBB+UBE2I complex activates MYCBP2 [SIGNOR; PMID 34199813]
UBB+UBE2J1 complex activates MYCBP2 [SIGNOR; PMID 34199813]
UBB+UBE2J2 complex activates MYCBP2 [SIGNOR; PMID 34199813]
UBB+UBE2K complex activates MYCBP2 [SIGNOR; PMID 34199813]
UBB+UBE2L3 complex activates MYCBP2 [SIGNOR; PMID 34199813]
UBB+UBE2L5 complex activates MYCBP2 [SIGNOR; PMID 34199813]
UBB+UBE2L6 complex activates MYCBP2 [SIGNOR; PMID 34199813]
UBB+UBE2M complex activates MYCBP2 [SIGNOR; PMID 34199813]
UBB+UBE2N complex activates MYCBP2 [SIGNOR; PMID 34199813]
UBB+UBE2NL complex activates MYCBP2 [SIGNOR; PMID 34199813]
UBB+UBE2Q1 complex activates MYCBP2 [SIGNOR; PMID 34199813]
UBB+UBE2Q2 complex activates MYCBP2 [SIGNOR; PMID 34199813]
UBB+UBE2R2 complex activates MYCBP2 [SIGNOR; PMID 34199813]
UBB+UBE2S complex activates MYCBP2 [SIGNOR; PMID 34199813]
UBB+UBE2T complex activates MYCBP2 [SIGNOR; PMID 34199813]
UBB+UBE2U complex activates MYCBP2 [SIGNOR; PMID 34199813]
UBB+UBE2V1 complex activates MYCBP2 [SIGNOR; PMID 34199813]
UBB+UBE2V2 complex activates MYCBP2 [SIGNOR; PMID 34199813]
UBB+UBE2W complex activates MYCBP2 [SIGNOR; PMID 34199813]
UBB+UBE2Z complex activates MYCBP2 [SIGNOR; PMID 34199813]
UBC+UBE2A complex activates MYCBP2 [SIGNOR; PMID 34199813]
UBC+UBE2B complex activates MYCBP2 [SIGNOR; PMID 34199813]
UBC+UBE2C complex activates MYCBP2 [SIGNOR; PMID 34199813]
UBC+UBE2D1 complex activates MYCBP2 [SIGNOR; PMID 34199813]
UBC+UBE2D2 complex activates MYCBP2 [SIGNOR; PMID 34199813]
UBC+UBE2D3 complex activates MYCBP2 [SIGNOR; PMID 34199813]
UBC+UBE2D4 complex activates MYCBP2 [SIGNOR; PMID 34199813]
UBC+UBE2E1 complex activates MYCBP2 [SIGNOR; PMID 34199813]
UBC+UBE2E2 complex activates MYCBP2 [SIGNOR; PMID 34199813]
UBC+UBE2E3 complex activates MYCBP2 [SIGNOR; PMID 34199813]
UBC+UBE2G1 complex activates MYCBP2 [SIGNOR; PMID 34199813]
UBC+UBE2G2 complex activates MYCBP2 [SIGNOR; PMID 34199813]
UBC+UBE2H complex activates MYCBP2 [SIGNOR; PMID 34199813]
UBC+UBE2I complex activates MYCBP2 [SIGNOR; PMID 34199813]
UBC+UBE2J1 complex activates MYCBP2 [SIGNOR; PMID 34199813]
UBC+UBE2J2 complex activates MYCBP2 [SIGNOR; PMID 34199813]
UBC+UBE2K complex activates MYCBP2 [SIGNOR; PMID 34199813]
UBC+UBE2L3 complex activates MYCBP2 [SIGNOR; PMID 34199813]
UBC+UBE2L5 complex activates MYCBP2 [SIGNOR; PMID 34199813]
UBC+UBE2L6 complex activates MYCBP2 [SIGNOR; PMID 34199813]
UBC+UBE2M complex activates MYCBP2 [SIGNOR; PMID 34199813]
UBC+UBE2N complex activates MYCBP2 [SIGNOR; PMID 34199813]
UBC+UBE2NL complex activates MYCBP2 [SIGNOR; PMID 34199813]
UBC+UBE2Q1 complex activates MYCBP2 [SIGNOR; PMID 34199813]
UBC+UBE2Q2 complex activates MYCBP2 [SIGNOR; PMID 34199813]
UBC+UBE2R2 complex activates MYCBP2 [SIGNOR; PMID 34199813]
UBC+UBE2S complex activates MYCBP2 [SIGNOR; PMID 34199813]
UBC+UBE2T complex activates MYCBP2 [SIGNOR; PMID 34199813]
UBC+UBE2U complex activates MYCBP2 [SIGNOR; PMID 34199813]
UBC+UBE2V1 complex activates MYCBP2 [SIGNOR; PMID 34199813]
UBC+UBE2V2 complex activates MYCBP2 [SIGNOR; PMID 34199813]
UBC+UBE2W complex activates MYCBP2 [SIGNOR; PMID 34199813]
UBC+UBE2Z complex activates MYCBP2 [SIGNOR; PMID 34199813]
Signalling regulators without a cited paper, each activates MYCBP2: CDC14B, FZR1 [Wang]
Signalling regulators without a cited paper, each acts on MYCBP2: CHEK1 [HPRD, PhosphoSite, phosphoELM]
DOT1L (Histone-lysine N-methyltransferase, H3 lysine-79 specific) represses transcription of MYCBP2 [SIGNOR; PMID 32814769]
FOXP3 (Forkhead box protein P3) regulates transcription of MYCBP2 [HTRIdb; PMID 20554955]
MYC (Myc proto-oncogene protein) represses transcription of MYCBP2 [ReMap, SIGNOR, DoRothEA confidence D; PMID 32814769]
Phosphorylation at Ser3478 by CHEK1 [HPRD, PhosphoSite, phosphoELM]
Binding partners, no direction known: FBXO45 [HINT, Lit-BM-17; PMID 24992930, 29997255, 33961781, 19398581, 25143387]; YWHAB [DOMINO, HINT, IntAct, SPIKE; PMID 15324660, 17353931, 35271311, 17145710]; YWHAG [DOMINO, HINT, HPRD, IntAct, SPIKE; PMID 15324660, 17353931, 33961781, 35271311, 17145710]; YWHAZ [HINT, IntAct, SPIKE; PMID 15161933, 26496610, 35271311]

Intercellular roles and location: intracellular, transmembrane